# UDP-glucose + N-Acetyl-D-glucosaminyldiphosphoundecaprenol <=> UDP + beta-D-Glucosyl-1,4-N-acetyl-D-glucosaminyldiphosphoundecaprenol
KEGG reaction R06047

[Equation]
UDP-glucose + N-Acetyl-D-glucosaminyldiphosphoundecaprenol <=> UDP + beta-D-Glucosyl-1,4-N-acetyl-D-glucosaminyldiphosphoundecaprenol

[Compounds]
* UDP (C00015, C9H14N2O12P2)
* UDP-glucose (C00029, C15H24N2O17P2)
* N-Acetyl-D-glucosaminyldiphosphoundecaprenol (C01289, C63H105NO12P2)
* beta-D-Glucosyl-1,4-N-acetyl-D-glucosaminyldiphosphoundecaprenol (C04830, C69H115NO17P2)

[Substrate-product pairs]
* UDP / UDP-glucose (RC00005)
* N-Acetyl-D-glucosaminyldiphosphoundecaprenol / beta-D-Glucosyl-1,4-N-acetyl-D-glucosaminyldiphosphoundecaprenol (RC00049)

[Enzymes]
* N-acetylglucosaminyldiphosphoundecaprenol glucosyltransferase (EC 2.4.1.188)

[Comment]
* Same as: R06062

[Cross-references]
* RHEA: 20955
